3-Hydroxyisobutyric Acid Dehydrogenase Deficiency
Source: PathBank, through Pathway Commons. Organism: Homo sapiens.
Genes (30): ABAT, ACAA2, ACAD8, ACADM, ACADS, ACADSB, ACAT1, ALDH2, ALDH6A1, AOX1, AUH, BCAT1, BCKDHA, BCKDHB, DBT, DLD, ECHS1, HIBADH, HIBCH, HMGCL, HMGCS2, HSD17B10, IVD, MCCC1, MCCC2, MCEE, MMUT, OXCT1, PCCA, PCCB
Small molecules (47): (2S,3S)-3-hydroxy-2-methylbutanoyl-CoA; (3S)-3-hydroxy-3-methylglutaryl-CoA; (R)-methylmalonyl-CoA; (S)-3-aminoisobutyric acid; (S)-3-hydroxyisobutyric acid; (S)-3-hydroxyisobutyryl-CoA; (S)-methylmalonaldehydic acid; (S)-methylmalonyl-CoA; 2-methyl-1-hydroxypropylthiamine diphosphate; 2-methylacetoacetyl-CoA; 2-methylbutanoyl-CoA; 2-methylcrotonoyl-CoA; 2-oxoglutaric acid; 3-Methyl-1-hydroxybutyl-ThPP; 3-hydroxyisovaleryl-CoA; 3-methyl-2-oxobutanoic acid; 3-methyl-2-oxovaleric acid; 3-methylbut-2-enoyl-CoA; 4-methyl-2-oxopentanoic acid; Coenzyme A; L-glutamic acid; L-isoleucine; L-leucine; L-valine; NAD(+); NADH; S(8)-(2-methylbutanoyl)dihydrolipoamide; S(8)-(2-methylpropanoyl)dihydrolipoamide; S(8)-(3-methylbutanoyl)dihydrolipoamide; acetoacetic acid; acetoacetyl-CoA; acetyl-CoA; dihydrolipoamide; hydrogen peroxide; hydrogencarbonate; hydron; isobutyryl-CoA; isovaleryl-CoA; lipoamide; methacrylyl-CoA; methylmalonic acid; propionyl-CoA; succinic acid; succinyl-CoA; thiamine(1+) diphosphate; trans-3-methylglutaconyl-CoA; water
The pairs below are inferred automatically from reactions and complexes. Any citations are for those, not for the pair itself.

Binary relations derived from the pathway's reactions:
- ABAT catalyses a step that precedes the step catalysed by ALDH2, AOX1; ALDH6A1 [PMID 1527093, 6418146, 10947204, 11238307, 15304357].
- ACAA2 catalyses a step that precedes the step catalysed by ACAT1 [PMID 676035, 3709573, 4721607, 7649996, 7775433, 7923814 and 14 more]; ALDH6A1 [PMID 1527093, 4721607, 6418146, 7649996, 7775433, 7923814 and 11 more]; DBT [PMID 1429740, 2188967, 2914958, 4721607, 7649996, 7775433 and 15 more]; HMGCS2 [PMID 7649996, 7775433, 7893153, 7923814, 9469587, 9568246 and 10 more]; PCCA, PCCB [PMID 3460076, 8188292, 9469587, 9819701, 10407780].
- ACAD8 catalyses a step that precedes the step catalysed by ACADM, ACADS, ACADSB; ECHS1 [PMID 2565344, 3035565, 7558027, 7698750, 8276399, 8824301 and 8 more].
- ACADM catalyses a step that precedes the step catalysed by ACAD8, ACADSB [PMID 1047780, 2565344, 3035565, 7698750, 8276399, 8973539 and 10 more]; ACADS [PMID 1047780, 2565344, 3035565, 7698750, 8276399, 8973539 and 9 more]; ECHS1 [PMID 1047780, 2565344, 3035565, 3597357, 7558027, 7698750 and 19 more]; IVD [PMID 1047780, 8973539, 9214289, 9469587, 9819701, 10407780 and 1 more].
- ACADS catalyses a step that precedes the step catalysed by ACAD8, ACADSB [PMID 2565344, 3035565, 7698750, 8276399, 12359132, 12359260 and 1 more]; ACADM [PMID 2565344, 3035565, 7698750, 8276399, 12359132, 12359260 and 3 more]; ECHS1 [PMID 2565344, 3035565, 3597357, 7558027, 7698750, 8276399 and 9 more]; IVD.
- ACADSB catalyses a step that precedes the step catalysed by ACAD8 [PMID 1047780, 2565344, 3035565, 7698750, 8276399, 8973539 and 8 more]; ACADM [PMID 1047780, 1730577, 1912723, 2565344, 3035565, 7318031 and 14 more]; ACADS [PMID 1047780, 2565344, 3035565, 7698750, 8276399, 8973539 and 9 more]; ECHS1 [PMID 1047780, 1730577, 1912723, 1988037, 2112956, 2565344 and 21 more]; IVD [PMID 1047780, 8973539, 9214289, 9469587, 9819701, 10407780 and 1 more].
- ACAT1 catalyses a step that precedes the step catalysed by ACAA2 [PMID 676035, 3597357, 3709573, 4062874, 4721607, 7649996 and 17 more]; ALDH2; ALDH6A1 [PMID 676035, 1527093, 6418146, 10947204, 17371050, 20167786 and 1 more]; BCKDHA, DBT [PMID 676035, 1429740, 2188967, 2365818, 2914958, 3718468 and 8 more]; BCKDHB [PMID 676035, 1429740, 2188967, 2365818, 2699399, 2914958 and 10 more]; DLD [PMID 676035, 1429740, 1542694, 2188967, 2365818, 2914958 and 19 more]; HMGCS2 [PMID 676035, 3709573, 5725512, 7893153, 11479731, 17371050]; OXCT1 [PMID 10964512, 11756565].
- ALDH6A1 catalyses a step that precedes the step catalysed by ACADM [PMID 1527093, 2565344, 3035565, 7698750, 8276399, 10947204 and 3 more]; ACAT1 [PMID 676035, 1527093, 6418146, 10947204, 17371050]; HMGCS2 [PMID 1527093, 6418146, 7893153, 10947204]; MCCC1, MCCC2 [PMID 10947204, 11170888]; PCCA, PCCB [PMID 1527093, 3460076, 6765947, 8188292, 8434582, 10947204 and 2 more].
- AUH catalyses a step that precedes the step catalysed by HMGCL [PMID 3082934, 8027038, 11129331, 11738050, 12434311].
- BCAT1 catalyses a step that precedes the step catalysed by BCKDHA, BCKDHB [PMID 2365818, 6933702, 9621512].
- BCKDHA catalyses a step that precedes the step catalysed by BCKDHB [PMID 1429740, 2699399, 2914958, 9665099]; PCCA, PCCB [PMID 3718468, 8434582].
- BCKDHB catalyses a step that precedes the step catalysed by BCKDHA; PCCA, PCCB [PMID 3718468, 8434582].
- DBT catalyses a step that precedes the step catalysed by ACAD8 [PMID 1429740, 2365818, 2914958, 11013134]; ACADM [PMID 1429740, 2914958, 11013134]; ACADSB [PMID 1429740, 2914958, 9621512, 11013134]; ACADS, DLD; IVD [PMID 1429740, 2365818, 2914958, 7640268, 9214289]; PCCA, PCCB [PMID 3718468, 8434582].
- DLD catalyses a step that precedes the step catalysed by BCKDHA, HSD17B10; BCKDHB [PMID 1429740, 2699399, 2914958, 9665099, 15355973]; HMGCS2 [PMID 3174635, 7893153, 9045657, 11479731, 12372595, 16049940 and 1 more]; PCCA, PCCB [PMID 3718468, 8434582].
- ECHS1 catalyses a step that precedes the step catalysed by ABAT; ACADM [PMID 1047780, 2565344, 3035565, 7698750, 7923814, 8188708 and 15 more]; ALDH2 [PMID 12654921, 20195903, 20490924]; ALDH6A1 [PMID 1527093, 6418146, 8188708, 10947204, 11580916]; AOX1 [PMID 4452359, 6137188, 7567999, 7834997, 8962082, 11750882]; HIBCH [PMID 8824301, 13457352, 26251176]; HMGCS2 [PMID 7893153, 20195903, 20490924]; HSD17B10 [PMID 1121275, 4452359, 6137188, 7558027, 7567999, 7649996 and 26 more].
- HIBADH catalyses a step that precedes the step catalysed by ABAT [PMID 7527207, 16466957]; ALDH2, AOX1; ALDH6A1 [PMID 1527093, 7527207, 10947204, 13416257, 16466957].
- HIBCH catalyses a step that precedes the step catalysed by ACAA2 [PMID 13457352, 18371312]; ACAT1 [PMID 3709573, 5725512, 8824301, 13457352, 17371050]; ALDH2, ECHS1; ALDH6A1 [PMID 1527093, 8824301, 10947204, 13457352]; BCKDHA, BCKDHB, DBT [PMID 2188967, 2365818, 3718468, 7918575, 8824301, 9621512 and 4 more]; DLD [PMID 2188967, 2365818, 3174635, 3718468, 7918575, 8076640 and 12 more]; HIBADH [PMID 8824301, 13416257, 13457352, 16466957].
- HMGCL catalyses a step that precedes the step catalysed by ACAA2 [PMID 4721607, 7649996, 7775433, 7923814, 8241273, 8440722 and 10 more]; ACAT1 [PMID 676035, 8027038, 8440722, 11129331, 17371050, 20167786 and 1 more]; HMGCS2 [PMID 7893153, 8027038, 8440722, 11129331, 11479731]; OXCT1 [PMID 6016620, 8027038, 8440722, 8751852, 10964512, 11129331 and 1 more].
- HMGCS2 catalyses a step that precedes the step catalysed by ACAA2 [PMID 7649996, 7775433, 7893153, 7923814, 9469587, 9568246 and 10 more]; ACADSB, ALDH2; ACAT1 [PMID 676035, 3709573, 5725512, 7893153, 11479731, 17371050]; ALDH6A1 [PMID 1527093, 6418146, 7893153, 10947204, 11479731]; BCKDHA, DBT [PMID 1429740, 2188967, 2365818, 2914958, 3718468, 7893153 and 6 more]; BCKDHB [PMID 1429740, 2188967, 2365818, 2699399, 2914958, 3718468 and 8 more]; DLD [PMID 1429740, 1542694, 2188967, 2365818, 2914958, 3174635 and 17 more]; HMGCL [PMID 7893153, 8027038, 8440722, 11129331, 11479731].
- HSD17B10 catalyses a step that precedes the step catalysed by ACAA2 [PMID 7567999, 7649996, 7775433, 7846063, 7923814, 7946524 and 15 more]; ALDH2, DLD; HMGCS2 [PMID 7893153, 17143551, 17143552].
- IVD catalyses a step that precedes the step catalysed by ACADM, ACADS, ACADSB.
- MCEE catalyses a step that precedes the step catalysed by MMUT [PMID 1346616, 1670635, 1970180, 1977311, 2567699, 7909321 and 13 more].
- MMUT catalyses a step that precedes the step catalysed by OXCT1 [PMID 1346616, 2567699, 6016620, 8751852, 8990001, 10964512 and 7 more].
- OXCT1 catalyses a step that precedes the step catalysed by ACAA2 [PMID 18371312]; ACAT1 [PMID 3709573, 6016620, 8751852, 10964512, 11756565, 17371050]; HMGCS2 [PMID 6016620, 7893153, 8751852, 10964512, 11479731, 11756565].
- Each of PCCA, PCCB catalyses a step that precedes the step catalysed by MCEE [PMID 3460076, 6765947, 8188292, 8434582, 11481338, 13752080 and 2 more].
- Coenzyme A is consumed under control of ACAA2, ALDH6A1, DBT.
- acetoacetic acid is consumed under control of OXCT1 [PMID 8751852, 11756565].
- acetoacetyl-CoA is consumed under control of HMGCS2.
- acetyl-CoA is consumed under control of ACAT1, HMGCS2.
- water is consumed under control of ALDH2, ALDH6A1, HMGCS2.
- succinyl-CoA is consumed under control of OXCT1.
- (2S,3S)-3-hydroxy-2-methylbutanoyl-CoA is consumed under control of HSD17B10 [PMID 12696021, 15342248].
- (R)-methylmalonyl-CoA is consumed under control of MMUT [PMID 1670635, 1970180, 1977311, 2567699, 7909321, 8990001 and 10 more].
- (S)-methylmalonyl-CoA is consumed under control of MCEE [PMID 11481338, 13934211].
- (3S)-3-hydroxy-3-methylglutaryl-CoA is consumed under control of HMGCL [PMID 8440722, 11111079, 11129331].
- 2-methylacetoacetyl-CoA is consumed under control of ACAA2, HSD17B10.
- 2-methylbutanoyl-CoA is consumed under control of ACADM, ACADS, ACADSB.
- 2-methylcrotonoyl-CoA is consumed under control of ACADM, ECHS1.
- isobutyryl-CoA is consumed under control of ACAD8, ACADM, ACADS, ACADSB.
- 3-methylbut-2-enoyl-CoA is consumed under control of ACADM, MCCC1, MCCC2.
- isovaleryl-CoA is consumed under control of ACADM, IVD.
- trans-3-methylglutaconyl-CoA is consumed under control of AUH [PMID 3082934, 11738050, 12434311].
- propionyl-CoA is consumed under control of PCCA, PCCB [PMID 6765947, 13752080, 16023992].
- Each of L-leucine, L-valine, L-isoleucine is consumed under control of BCAT1 [PMID 6933702, 9165094].
- NAD(+) is consumed under control of ALDH2, ALDH6A1, DLD.
- Each of L-glutamic acid, (S)-3-aminoisobutyric acid is consumed under control of ABAT.
- Each of 3-methyl-2-oxobutanoic acid, lipoamide, 3-methyl-2-oxovaleric acid, 4-methyl-2-oxopentanoic acid, 2-methyl-1-hydroxypropylthiamine diphosphate, 3-Methyl-1-hydroxybutyl-ThPP, thiamine(1+) diphosphate is consumed under control of BCKDHA, BCKDHB.
- hydrogencarbonate is consumed under control of MCCC1, MCCC2 [PMID 7059658, 7356336, 11170888, 11181649, 11406611, 16023992]; PCCA, PCCB [PMID 3460076, 8188292, 8434582].
- Each of S(8)-(2-methylpropanoyl)dihydrolipoamide, S(8)-(3-methylbutanoyl)dihydrolipoamide, S(8)-(2-methylbutanoyl)dihydrolipoamide is consumed under control of DBT.
- dihydrolipoamide is consumed under control of DLD [PMID 15355973].
- methacrylyl-CoA is consumed under control of ACADM; ECHS1 [PMID 9073515, 26251176].
- (S)-methylmalonaldehydic acid is consumed under control of ABAT, ALDH2, ALDH6A1, AOX1.
- (S)-3-hydroxyisobutyryl-CoA is consumed under control of HIBCH [PMID 8824301].
- 3-hydroxyisovaleryl-CoA is consumed under control of ECHS1.
- 2-oxoglutaric acid is consumed under control of ABAT, BCAT1.
- (S)-3-hydroxyisobutyric acid is consumed under control of ECHS1, HIBADH.
- Coenzyme A is used to produce 2-methylbutanoyl-CoA, NADH, acetyl-CoA, dihydrolipoamide, hydrogencarbonate, isobutyryl-CoA, isovaleryl-CoA, propionyl-CoA.
- Each of acetoacetic acid, succinyl-CoA is used to produce acetoacetyl-CoA, succinic acid.
- acetoacetyl-CoA is used to produce (3S)-3-hydroxy-3-methylglutaryl-CoA, Coenzyme A.
- acetyl-CoA is used to produce (3S)-3-hydroxy-3-methylglutaryl-CoA, Coenzyme A, acetoacetyl-CoA.
- water is used to produce (3S)-3-hydroxy-3-methylglutaryl-CoA, Coenzyme A, NADH, methylmalonic acid, propionyl-CoA; hydrogencarbonate [PMID 7011879, 7574487, 7672338, 10677517, 10938543, 11101628 and 10 more].
- (2S,3S)-3-hydroxy-2-methylbutanoyl-CoA is used to produce 2-methylacetoacetyl-CoA [PMID 12696021, 15342248].
- (R)-methylmalonyl-CoA is used to produce succinyl-CoA.
- (S)-methylmalonyl-CoA is used to produce (R)-methylmalonyl-CoA [PMID 11481338, 13934211].
- (3S)-3-hydroxy-3-methylglutaryl-CoA is used to produce acetoacetic acid [PMID 8440722]; acetyl-CoA.
- 2-methylacetoacetyl-CoA is used to produce acetyl-CoA; (2S,3S)-3-hydroxy-2-methylbutanoyl-CoA [PMID 12696021, 15342248]; propionyl-CoA [PMID 17371050].
- 2-methylbutanoyl-CoA is used to produce 2-methylcrotonoyl-CoA.
- 2-methylcrotonoyl-CoA is used to produce (2S,3S)-3-hydroxy-2-methylbutanoyl-CoA, 2-methylbutanoyl-CoA.
- isobutyryl-CoA is used to produce methacrylyl-CoA.
- 3-methylbut-2-enoyl-CoA is used to produce isovaleryl-CoA, trans-3-methylglutaconyl-CoA.
- Each of isovaleryl-CoA, 3-hydroxyisovaleryl-CoA is used to produce 3-methylbut-2-enoyl-CoA.
- trans-3-methylglutaconyl-CoA is used to produce (3S)-3-hydroxy-3-methylglutaryl-CoA.
- propionyl-CoA is used to produce (S)-methylmalonyl-CoA [PMID 6765947, 13752080, 16023992].
- L-leucine is used to produce 4-methyl-2-oxopentanoic acid, L-glutamic acid.
- NAD(+) is used to produce NADH, hydrogencarbonate, hydron, lipoamide, methylmalonic acid, propionyl-CoA.
- L-glutamic acid is used to produce (S)-3-aminoisobutyric acid, 2-oxoglutaric acid.
- L-valine is used to produce 3-methyl-2-oxobutanoic acid, L-glutamic acid.
- Each of 3-methyl-2-oxobutanoic acid, 3-methyl-2-oxovaleric acid is used to produce 2-methyl-1-hydroxypropylthiamine diphosphate.
- L-isoleucine is used to produce 3-methyl-2-oxovaleric acid, L-glutamic acid.
- lipoamide is used to produce S(8)-(2-methylbutanoyl)dihydrolipoamide, S(8)-(2-methylpropanoyl)dihydrolipoamide, S(8)-(3-methylbutanoyl)dihydrolipoamide [PMID 11839747, 12387880, 15576032]; thiamine(1+) diphosphate.
- hydrogencarbonate is used to produce (S)-methylmalonyl-CoA; trans-3-methylglutaconyl-CoA [PMID 7356336, 11181649, 11406611, 16023992].
- S(8)-(2-methylpropanoyl)dihydrolipoamide is used to produce isobutyryl-CoA; dihydrolipoamide [PMID 1429740, 1943690, 2699399, 7963542, 9665099, 10966480].
- dihydrolipoamide is used to produce NADH, hydron; lipoamide [PMID 15355973].
- S(8)-(3-methylbutanoyl)dihydrolipoamide is used to produce isovaleryl-CoA; dihydrolipoamide [PMID 1943690].
- methacrylyl-CoA is used to produce isobutyryl-CoA; (S)-3-hydroxyisobutyryl-CoA [PMID 9073515, 26251176].
- (S)-methylmalonaldehydic acid is used to produce (S)-3-aminoisobutyric acid, 2-oxoglutaric acid, NADH, hydrogen peroxide, hydrogencarbonate, methylmalonic acid, propionyl-CoA.
- (S)-3-hydroxyisobutyryl-CoA is used to produce (S)-3-hydroxyisobutyric acid, Coenzyme A.
- S(8)-(2-methylbutanoyl)dihydrolipoamide is used to produce 2-methylbutanoyl-CoA; dihydrolipoamide [PMID 1943690].
- methylmalonic acid is used to produce (R)-methylmalonyl-CoA.
- 2-oxoglutaric acid is used to produce (S)-methylmalonaldehydic acid, 3-methyl-2-oxobutanoic acid, 3-methyl-2-oxovaleric acid, 4-methyl-2-oxopentanoic acid, L-glutamic acid.
- (S)-3-aminoisobutyric acid is used to produce (S)-methylmalonaldehydic acid, L-glutamic acid.
- (S)-3-hydroxyisobutyric acid is used to produce (S)-methylmalonaldehydic acid.
- 4-methyl-2-oxopentanoic acid is used to produce 3-Methyl-1-hydroxybutyl-ThPP.
- 2-methyl-1-hydroxypropylthiamine diphosphate is used to produce S(8)-(2-methylbutanoyl)dihydrolipoamide, S(8)-(2-methylpropanoyl)dihydrolipoamide, thiamine(1+) diphosphate.
- 3-Methyl-1-hydroxybutyl-ThPP is used to produce S(8)-(3-methylbutanoyl)dihydrolipoamide, thiamine(1+) diphosphate.
- thiamine(1+) diphosphate is used to produce 2-methyl-1-hydroxypropylthiamine diphosphate, 3-Methyl-1-hydroxybutyl-ThPP.
- ABAT controls production of (S)-3-aminoisobutyric acid, (S)-methylmalonaldehydic acid, 2-oxoglutaric acid, L-glutamic acid.
- ACAA2 controls production of acetyl-CoA, propionyl-CoA.
- ACAD8 controls production of methacrylyl-CoA [PMID 9889013, 11013134, 12359132, 14752098].
- ACADM controls production of 2-methylbutanoyl-CoA, 2-methylcrotonoyl-CoA, 3-methylbut-2-enoyl-CoA, isobutyryl-CoA, isovaleryl-CoA; methacrylyl-CoA [PMID 11013134].
- ACADS controls production of 2-methylcrotonoyl-CoA, methacrylyl-CoA.
- ACADSB controls production of 2-methylcrotonoyl-CoA [PMID 10832746, 11013134]; methacrylyl-CoA.
- ACAT1 controls production of Coenzyme A, acetoacetyl-CoA.
- ALDH2 controls production of NADH, methylmalonic acid.
- ALDH6A1 controls production of propionyl-CoA [PMID 1527093, 10947204]; NADH; hydrogencarbonate [PMID 10947204].
- AOX1 controls production of hydrogen peroxide [PMID 43154, 6380540, 11050152, 11306106, 14709625, 22279051]; methylmalonic acid.
- AUH controls production of (3S)-3-hydroxy-3-methylglutaryl-CoA [PMID 3082934, 12434311].
- BCAT1 controls production of 3-methyl-2-oxovaleric acid, 4-methyl-2-oxopentanoic acid, L-glutamic acid; 3-methyl-2-oxobutanoic acid [PMID 16141215].
- BCKDHA controls production of 2-methyl-1-hydroxypropylthiamine diphosphate, 3-Methyl-1-hydroxybutyl-ThPP, S(8)-(2-methylbutanoyl)dihydrolipoamide, S(8)-(2-methylpropanoyl)dihydrolipoamide, S(8)-(3-methylbutanoyl)dihydrolipoamide, thiamine(1+) diphosphate.
- BCKDHB controls production of S(8)-(2-methylpropanoyl)dihydrolipoamide [PMID 2699399, 9665099]; 2-methyl-1-hydroxypropylthiamine diphosphate, 3-Methyl-1-hydroxybutyl-ThPP, S(8)-(2-methylbutanoyl)dihydrolipoamide, S(8)-(3-methylbutanoyl)dihydrolipoamide, thiamine(1+) diphosphate.
- DBT controls production of 2-methylbutanoyl-CoA, dihydrolipoamide, isobutyryl-CoA, isovaleryl-CoA.
- DLD controls production of NADH, hydron; lipoamide [PMID 15355973].
- ECHS1 controls production of (2S,3S)-3-hydroxy-2-methylbutanoyl-CoA, (S)-methylmalonaldehydic acid, 3-methylbut-2-enoyl-CoA; (S)-3-hydroxyisobutyryl-CoA [PMID 9073515, 26251176].
- HIBADH controls production of (S)-methylmalonaldehydic acid.
- HIBCH controls production of (S)-3-hydroxyisobutyric acid, Coenzyme A.
- HMGCL controls production of acetoacetic acid [PMID 8440722]; acetyl-CoA.
- HMGCS2 controls production of Coenzyme A; (3S)-3-hydroxy-3-methylglutaryl-CoA [PMID 1358203, 7893153, 11479731].
- HSD17B10 controls production of (2S,3S)-3-hydroxy-2-methylbutanoyl-CoA; 2-methylacetoacetyl-CoA [PMID 12696021, 15342248].
- IVD controls production of 3-methylbut-2-enoyl-CoA.
- Each of MCCC1, MCCC2 controls production of trans-3-methylglutaconyl-CoA [PMID 7356336, 11170888, 11181649, 11406611, 16023992].
- MCEE controls production of (R)-methylmalonyl-CoA [PMID 11481338, 13934211].
- MMUT controls production of succinyl-CoA.
- OXCT1 controls production of acetoacetyl-CoA, succinic acid.
- Each of PCCA, PCCB controls production of (S)-methylmalonyl-CoA [PMID 6765947, 13752080, 16023992].
- Coenzyme A reacts with (S)-methylmalonaldehydic acid, 2-methylacetoacetyl-CoA, NAD(+), S(8)-(2-methylbutanoyl)dihydrolipoamide, S(8)-(2-methylpropanoyl)dihydrolipoamide, S(8)-(3-methylbutanoyl)dihydrolipoamide, water.
- acetoacetic acid reacts with succinyl-CoA.
- acetoacetyl-CoA reacts with acetyl-CoA, water.
- acetyl-CoA reacts with water.
- water reacts with (S)-methylmalonaldehydic acid, NAD(+).
- Each of 3-methylbut-2-enoyl-CoA, propionyl-CoA reacts with hydrogencarbonate.
- Each of L-leucine, L-valine, L-isoleucine reacts with 2-oxoglutaric acid.
- NAD(+) reacts with (S)-methylmalonaldehydic acid, dihydrolipoamide.
- L-glutamic acid reacts with (S)-methylmalonaldehydic acid.
- Each of 3-methyl-2-oxobutanoic acid, 3-methyl-2-oxovaleric acid, 4-methyl-2-oxopentanoic acid reacts with thiamine(1+) diphosphate.
- lipoamide reacts with 2-methyl-1-hydroxypropylthiamine diphosphate, 3-Methyl-1-hydroxybutyl-ThPP.
- 2-oxoglutaric acid reacts with (S)-3-aminoisobutyric acid.
- 2-methyl-1-hydroxypropylthiamine diphosphate reacts with 3-Methyl-1-hydroxybutyl-ThPP.
- Found in complexes with one another: BCKDHA, BCKDHB [PMID 3593587, 10745006, 14681455, 17329260].